Nectin4 (MGI:MGI:1918990)
Organism: Mus musculus
Type: Gene Ontology causal activity model

Annotated activities:
- Nectin4 acts causally upstream of or within cell-cell adhesion [PMID 11544254]
Other statements:
- Nectin4 (located in adherens junction) [PMID 11544254]